Reaction: Pseudoecgonine (MNXM1106115) = ecgonine (MNXM1106116)
Mass and charge balanced.
Compounds:
- Pseudoecgonine (MNXM1106115; chebi:32072), C9H15NO3, charge 0, SMILES CN1C2CCC1[C@H](C(=O)O)[C@@H](O)C2
- ecgonine (MNXM1106116; chebi:4743), C9H15NO3, charge 0, SMILES CN1[C@H]2CC[C@@H]1[C@@H](C(=O)O)[C@@H](O)C2

The same reaction in each source database:
- BiGG: Pseudoecgonine = Ecgon r
- KEGG: Ecgonine <=> Pseudoecgonine
- ModelSEED: Ecgonine = Pseudoecgonine
- VMH: ecgonine => pseudoecgonine

Names: Ecgonine isomerase (ER); R06730
EC numbers: 5.1.-.-
Source identifiers: BiGG ECGISOr, KEGG R06730, ModelSEED rxn04561, VMH ECGISOc, VMH ECGISOr
MetaNetX MNXR97879
